Reaction: 3 oxo 5Z dodedecenyl CoA (MNXM1091872) + NADPH (MNXM738702) = NADP(+) (MNXM5) + (R)-Hydroxydodecanoyl-5-en-CoA (MNXM6020)
Not balanced or not checked.
Compounds:
- 3 oxo 5Z dodedecenyl CoA (MNXM1091872; biggM:3oddccoa)
- NADPH (MNXM738702; chebi:57783), C21H26N7O17P3, charge -4, SMILES NC(=O)C1=CN([C@@H]2O[C@H](COP(=O)([O-])OP(=O)([O-])OC[C@H]3O[C@@H](N4C=NC5=C4N=CN=C5N)[C@H](OP(=O)([O-])[O-])[C@@H]3O)[C@@H](O)[C@H]2O)C=CC1
- NADP(+) (MNXM5; chebi:58349), C21H25N7O17P3, charge -3, SMILES NC(=O)C1=CC=C[N+]([C@@H]2O[C@H](COP(=O)([O-])OP(=O)([O-])OC[C@H]3O[C@@H](N4C=NC5=C4N=CN=C5N)[C@H](OP(=O)([O-])[O-])[C@@H]3O)[C@@H](O)[C@H]2O)=C1
- (R)-Hydroxydodecanoyl-5-en-CoA (MNXM6020; biggM:R_3hcddec5ecoa)

The same reaction in each source database:
- BiGG: Nicotinamide adenine dinucleotide phosphate + (R)-Hydroxydodecanoyl-5-en-CoA = H+ + Nicotinamide adenine dinucleotide phosphate - reduced + 3 oxo  5Z  dodedecenyl CoA

Names: R Hydroxyacyl CoANADP oxidoreductase

Source identifiers: BiGG RHACOAR121d5
MetaNetX MNXR162568
